Compound: Scopoloside II
KEGG compound C17922

## Properties
- Formula: C39H62O15
- Exact mass: 770.4089
- Mol weight: 770.90

## Cross-references
- PubChem: 96024145
- ChEBI: 81385
- J-GLOBAL: J507.223I
